Effect of omega-3 fatty acids and polyphenols in the regulation of the inflammatory response
Analysis of the intricate effects of polyunsaturated fatty acids and polyphenols on inflammatory pathways in health and disease. Denisa Margină, et al. Food Chem Toxicol. 2020 Sep;143:111558-111558. PMC7335494, Fig. 3

The effect of omega-3 fatty acids and polyphenols in the regulation of the inflammatory response. Omega-3 fatty acids inhibit the inflammatory response by inhibiting PGE2 which promotes inflammation and NF-κB either directly, via the interaction with the transcriptional factors PPARs, or by inhibiting TLR2/4 which normally activates NF-κB. Moreover, omega-3 fatty acids regulate inflammation by activating MAPK and GPR120 which in turn inhibits inflammation. Polyphenols inhibit the inflammatory response by directly inhibiting NF-κB, or via the PPARs. They also promote fatty acid b-oxidation and inhibit VCAM-1, ICAM-1, MAPK pathway, PGE2 and COX-2 that all promote chronic inflammation (PGE2 –prostaglandin 2; NF-κB – nuclear factor kappa-light-chain-enhancer of activated B cells; PPARs – peroxisome proliferator-activated receptors; TLR2/4– toll-like receptor; MAPK – mitogen-activated protein kinase; GPR120 – G-protein coupled receptor 120; VCAM-1 – vascular cell adhesion molecule 1; ICAM-1 – intracellular cell adhesion molecule 1; COX-2 – cyclooxygenase 2; TNF-α – tumour necrosis factor alpha; MCP-1 – monocyte chemoattractant protein 1; AMPK – AMP kinase).
